MNXR118732: reaction in the MetaNetX namespace

Reaction: guanosine (MNXM1103400) + phosphate (MNXM9) = guanosine 2'-phosphate (MNXM18285) + H2O (WATER)
Mass and charge balanced.
Compounds:
- guanosine (MNXM1103400; chebi:16750), C10H13N5O5, charge 0, SMILES NC1=NC2=C(N=CN2[C@@H]2O[C@H](CO)[C@@H](O)[C@H]2O)C(=O)N1
- phosphate (MNXM9; chebi:43474), HO4P, charge -2, SMILES [H]OP(=O)([O-])[O-]
- guanosine 2'-phosphate (MNXM18285; chebi:74604), C10H12N5O8P, charge -2, SMILES NC1=NC2=C(N=CN2[C@@H]2O[C@H](CO)[C@@H](O)[C@H]2OP(=O)([O-])[O-])C(=O)N1
- H2O (WATER; mnx:WATER), H2O, charge 0, SMILES [H]O[H]
EC numbers: 3.1.3

The same reaction in each source database:
- MetaCyc RXN-14512: guanosine 2'-monophosphate + H2O => guanosine + phosphate
- ModelSEED rxn47754: H2O + guanosine 2'-monophosphate = Phosphate + Guanosine
